# lipoyl-[acp]:protein N6-lipoyltransferase
KEGG reaction R07769

Equation
Lipoyl-[acp] + [Lipoyl-carrier protein]-L-lysine <=> Protein N6-(lipoyl)lysine + Acyl-carrier protein

Compounds
Acyl-carrier protein (C00229, HSR)
Protein N6-(lipoyl)lysine (C16237, C8H14NOS2R)
Lipoyl-[acp] (C16239, C8H13OS3R)
[Lipoyl-carrier protein]-L-lysine (C16240, NH2R)

Substrate-product pairs
Acyl-carrier protein / Lipoyl-[acp] (RC00039)
Protein N6-(lipoyl)lysine / [Lipoyl-carrier protein]-L-lysine (RC00992)
Protein N6-(lipoyl)lysine / Lipoyl-[acp] (RC02867)

Enzymes
lipoyl(octanoyl) transferase (EC 2.3.1.181)

Orthologs
lipoyl(octanoyl) transferase (lipB, K03801): human LIPT2; Arabidopsis AT1G47578, AT4G31050; E. coli lipB
